Secreted immunomodulatory factors transcriptionally induced by oncogenic Kras signaling
Kras and Tumor Immunity: Friend or Foe?. Jane Cullis, et al. Cold Spring Harb Perspect Med. 2018 Sep;8(9):a031849. PMC6120695, F2

Secreted immunomodulatory factors transcriptionally induced by oncogenic Kras signaling. Transforming growth factor β (TGF-β) and granulocyte macrophage colony-stimulating factor (GM-CSF) are regulated via the concerted action of mitogen-activated protein kinases (MAPKs) and PI3K pathways, interleukin (IL)-10 is regulated via the MAPK pathway, CXCL8 is induced by both MAPK and canonical nuclear factor (NF)-κB pathways, IL-6 is regulated by the noncanonical RalB/TBK1/IKKE/NF-κB pathway, and CXCL1, CXCL2, and CXCL5 are induced via the classical NF-κB signaling pathway.

Possible Homo sapiens genes, matched automatically to the figure's text: KRAS, CXCL1, CXCL5, CXCL2, CXCL8
